Lgals9: innate immunity interactions
Curated in InnateDB. Organism: Mus musculus.

- Cd40 interacts with Lgals9 (physical association). anti bait coimmunoprecipitation, T cell, spleen, PMID 22685601
- HAVCR2 interacts with Lgals9 (physical association). coimmunoprecipitation, PMID 16286920
- Havcr2 interacts with Lgals9 (physical association). coimmunoprecipitation, T cell, T-lymphoma cell line, PMID 16286920
- Lgals9 physically associates with Lgals9 (physical association). surface plasmon resonance, PMID 16990264